MNXR162085: Phospholipid: diacylglycerol acyltransferase (16:0/16:0/16:0)

Reaction: Phosphatidylethanolamine(16:1(9Z)/16:0) (MNXM1093856) + 1,2-dihexadecanoyl-sn-glycerol (MNXM3132) = Triacylglycerol (16:0/16:0/16:0) (MNXM1094173) + a 1-acyl-sn-glycero-3-phosphoethanolamine (n-C16:1) (MNXM6601)
Not balanced or not checked.
Compounds:
- Phosphatidylethanolamine(16:1(9Z)/16:0) (MNXM1093856; biggM:pe1619Z160)
- 1,2-dihexadecanoyl-sn-glycerol (MNXM3132; chebi:82929), C35H68O5, charge 0, SMILES CCCCCCCCCCCCCCCC(=O)OC[C@H](CO)OC(=O)CCCCCCCCCCCCCCC
- Triacylglycerol (16:0/16:0/16:0) (MNXM1094173; biggM:tag160160160)
- a 1-acyl-sn-glycero-3-phosphoethanolamine (n-C16:1) (MNXM6601; metacycM:CPD0-2151), C21H42NO7P, charge 0, SMILES CCCCCCCCC=CCCCCCC(=O)OC[C@@H](O)COP(=O)([O-])OCC[NH3+]

The same reaction in each source database:
- BiGG PLDAGAT_PALM_PALM_PALM_PE_11_c (Phospholipid: diacylglycerol acyltransferase (16:0/16:0/16:0)): 1-Acyl-sn-glycero-3-phosphoethanolamine (n-C16:1) + Triacylglycerol (16:0/16:0/16:0) = 1,2-Diacyl-sn-glycerol (dihexadecanoyl, n-C16:0) + Phosphatidylethanolamine(16:1(9Z)/16:0)
